(11R)-19-oxocarlactone + reduced [NADPH--hemoprotein reductase] + O2 = (11R)-carlactonoate + oxidized [NADPH--hemoprotein reductase] + H2O + 2 H(+)
Rhea reaction RHEA:76095

Left side:
- (11R)-19-oxocarlactone: CHEBI:194511; formula C19H24O4, charge 0; SMILES CC1=C[C@H](O/C=C(C=O)\C=C\C2=C(C)CCCC2(C)C)OC1=O
- reduced [NADPH--hemoprotein reductase]: GENERIC:11964; reactive part FMNH2 (CHEBI:57618)
- O2 [dioxygen]: CHEBI:15379; formula O2, charge 0; SMILES O=O
Right side:
- (11R)-carlactonoate: CHEBI:194504; formula C19H23O5, charge -1; SMILES CC1=C[C@H](O/C=C(\C=C\C2=C(C)CCCC2(C)C)C(=O)[O-])OC1=O
- oxidized [NADPH--hemoprotein reductase]: GENERIC:11965; reactive part FMN (CHEBI:58210)
- H2O [water]: CHEBI:15377; formula H2O, charge 0; SMILES O
- 2 x H(+) [hydron]: CHEBI:15378; formula H, charge 1; SMILES [H+]
Reaction SMILES (left to right): CC1=C[C@H](O/C=C(C=O)\C=C\C2=C(C)CCCC2(C)C)OC1=O.CC1=C(C)C=C2C(=C1)NC1=C(NC(=O)NC1=O)N2C[C@H](O)[C@H](O)[C@H](O)COP(=O)([O-])[O-].O=O>>CC1=C[C@H](O/C=C(\C=C\C2=C(C)CCCC2(C)C)C(=O)[O-])OC1=O.CC1=C(C)C=C2C(=C1)/N=C1/C(=O)[N-]C(=O)N=C1N2C[C@H](O)[C@H](O)[C@H](O)COP(=O)([O-])[O-].[H]O[H].[H+].[H+]
Status: approved, chemically balanced.

Enzymes curated in Swiss-Prot (1 proteins, 1 organisms):
- Arabidopsis thaliana (Mouse-ear cress): CYP711A1, Cytochrome P450 711A1 (B9DFU2; physiological direction left-to-right; experimental; PMID:25425668)

Literature: PMID:25425668
